OpaF, O-methyltransferase (MITE MITE0000363; uniprot A0A0C1E5J2, genpept KIA75453.1)

Organism: Aspergillus ustus

Reaction 1: methylation. Catalyzes the conversion of Oxepinamide E to the end product Oxepinamide F by methylation of the hydroxyl group at C-12.
  CC[C@H](C)C1=C2N=C3OC=CC=C[C@]3(O)C(=O)N2[C@@H](Cc2ccccc2)C(=O)N1 => CC[C@H](C)C1=C2N=C3OC=CC=C[C@]3(OC)C(=O)N2[C@@H](Cc2ccccc2)C(=O)N1 (Methylation of the hydroxyl group at C-12.)
  reaction SMARTS: [#6:1]1(=[#8:25])-[#7:2]-[#6:3](-[#6@@:16](\[#6:19])-[#6:17]-[#6:18])=[#6:4]2-[#7:7]=[#6:8]3-[#8:13]-[#6:15]=[#6:14]-[#6:12]=[#6:11]-[#6@:9]-3(\[#8:20])-[#6:10](=[#8:21])-[#7:5]-2-[#6@:6]-1\[#6:22]-[#6:23]1:[#6:28]:[#6:29]:[#6:27]:[#6:26]:[#6:24]:1>>[#6:1]1(=[#8:25])-[#7:2]-[#6:3](-[#6@@:16](\[#6:19])-[#6:17]-[#6:18])=[#6:4]2-[#7:7]=[#6:8]3-[#8:13]-[#6:15]=[#6:14]-[#6:12]=[#6:11]-[#6@:9]-3(\[#8:20]-[#6])-[#6:10](=[#8:21])-[#7:5]-2-[#6@:6]-1\[#6:22]-[#6:23]1:[#6:28]:[#6:29]:[#6:27]:[#6:26]:[#6:24]:1
  evidence: Knock-out studies; doi:10.1038/s41467-020-18713-0

References: doi:10.1038/s41467-020-18713-0